# BLVRA protein (gene BLVRA, UniProt A5D7K0, BMDBP02360)

Organism: Bos taurus
Type: enzyme
General function: Involved in biliverdin reductase activity
Specific function: Reduces the gamma-methene bridge of the open tetrapyrrole, biliverdin IX alpha, to bilirubin with the concomitant oxidation of a NADH or NADPH cofactor.

## Pathways
Porphyrin Metabolism (SMP0087243); Porphyrin-containing compound metabolism; Protoheme degradation

## Associated metabolites
Zinc